7 reactions in ModelSEED biochemistry, ordered through shared intermediates.

1. rxn16369 | benzoyl-CoA:benzyl alcohol O-benzoyltransferase | Benzoyl-CoA + Phenylcarbinol <=> CoA + Benzyl benzoate | EC 2.3.1.196; dG'0 -1.7 +/- 0.6 kcal/mol (eQuilibrator)
2. rxn22822 | RXN-12362.c | Acetyl-CoA + n-Butanol <=> CoA + Butyl acetate | EC 2.3.1.84
3. rxn42200 | unnamed reaction | Benzoyl-CoA + n-Butanol <=> CoA + butyl benzoate | EC 2.3.1.84
4. rxn42391 | unnamed reaction | Propionyl-CoA + Ethanol <=> CoA + ethyl propanoate
5. rxn43119 | unnamed reaction | Benzoyl-CoA + Optal <=> CoA + propyl benzoate
6. rxn44563 | unnamed reaction | Propionyl-CoA + n-Butanol <=> CoA + butyl propanoate
7. rxn45821 | unnamed reaction | Acetyl-CoA + Optal <=> CoA + propyl acetate

Name of this MetaCyc pathway: volatile esters biosynthesis (during fruit ripening)
Classes: Metabolic Clusters; Phenylpropanoid Derivative Biosynthesis; Secondary Metabolite Biosynthesis